Automatic matches of the figure's words to Homo sapiens gene names (unchecked): DSG3, CCND1, MMP7
Automatic matches of the figure's words to Mus musculus gene names (unchecked): Dsg3, Ccnd1, Myc, Mmp7

Caption: (A) In cancer cells, DSG3 is overexpressed and captures more molecules of plakoglobins in the membrane. Loss of the antagonist function of plakoglobin results in more molecules of β-catenin entering the nucleus, which subsequently activates the expression of TCF/LEF downstream target genes c-myc, cyclin D1, and MMP-7 resulting in malignant cells. (B) Silencing DSG3 by shRNA treatment reverses the effects of DSG3, resulting in translocation of plakoglobin to the nucleus thus rendering the negative regulatory effect of plakoglobin on TCF/LEF transcription. (Pg: plakoglobin; B: β-catenin).
Paper: DSG3 Facilitates Cancer Cell Growth and Invasion through the DSG3-Plakoglobin-TCF/LEF-Myc/Cyclin D1/MMP Signaling Pathway. Yin-Ju Chen, et al. PLoS One. 2013;8(5):e64088. PMC3667790, F7
Pathway figure: DSG3 Facilitates Cancer Cell Growth and Invasion through the DSG3-Plakoglobin-TCF/LEF-Myc/Cyclin D1/MMP Signaling Pathway
